Reaction: H(+) + progesterone + O2 + NADPH = NADP(+) + 16alpha-hydroxyprogesterone + H2O
Mass and charge balanced.
Compounds:
- H(+) (MNXM1; mnx:PROTON), H, charge 1, SMILES [H+]
- progesterone (MNXM730474; chebi:17026), C21H30O2, charge 0, SMILES CC(=O)[C@H]1CC[C@H]2[C@@H]3CCC4=CC(=O)CC[C@]4(C)[C@H]3CC[C@]12C
- O2 (MNXM735438; chebi:15379), O2, charge 0, SMILES O=O
- NADPH (MNXM738702; chebi:57783), C21H26N7O17P3, charge -4, SMILES NC(=O)C1=CN([C@@H]2O[C@H](COP(=O)([O-])OP(=O)([O-])OC[C@H]3O[C@@H](N4C=NC5=C4N=CN=C5N)[C@H](OP(=O)([O-])[O-])[C@@H]3O)[C@@H](O)[C@H]2O)C=CC1
- NADP(+) (MNXM5; chebi:58349), C21H25N7O17P3, charge -3, SMILES NC(=O)C1=CC=C[N+]([C@@H]2O[C@H](COP(=O)([O-])OP(=O)([O-])OC[C@H]3O[C@@H](N4C=NC5=C4N=CN=C5N)[C@H](OP(=O)([O-])[O-])[C@@H]3O)[C@@H](O)[C@H]2O)=C1
- 16alpha-hydroxyprogesterone (MNXM734531; chebi:15826), C21H30O3, charge 0, SMILES CC(=O)[C@H]1[C@H](O)C[C@H]2[C@@H]3CCC4=CC(=O)CC[C@]4(C)[C@H]3CC[C@@]21C
- H2O (WATER; mnx:WATER), H2O, charge 0, SMILES [H]O[H]

The same reaction in each source database:
- SABIO-RK: H+ + NADPH + O2 + Progesterone = H2O + NADP+ + 16alpha-Hydroxyprogesterone

Names: unspecific monooxygenase
EC numbers: 1.14.14.1 (unspecific monooxygenase)
Source identifiers: SABIO-RK 13565
MetaNetX MNXR128648
